A drug

Properties:
- Formula: C21H19N3O5
- Exact mass: 393.1325
- Mol weight: 393.39

Efficacy:
- Antineoplastic, Receptor tyrosine kinase inhibitor

Diseases:
- Colorectal cancer

Targets:
- VEGFR1 (FLT1)
- VEGFR2 (KDR)
- VEGFR3 (FLT4)

Pathways of the targets:
- MAPK signaling pathway (hsa04010)
- PI3K-Akt signaling pathway (hsa04151)
- Focal adhesion (hsa04510)

Metabolism:
- Enzyme: CYP3A; CYP2C8, CYP2C9, CYP2C19

Class:
- Antineoplastic
- DG01918  Tyrosine kinase inhibitor
- DG01917  Receptor tyrosine kinase inhibitor
- Metabolizing enzyme substrate
- DG02918  CYP2C8 substrate
- DG01642  CYP2C9 substrate
- DG01639  CYP2C19 substrate
- DG01633  CYP3A/CYP3A4 substrate

Name of this drug: Fruquintinib (JAN/USAN)
KEGG drug D11977
Also called: Fruzaqla (TN)

Classification:
- Anatomical Therapeutic Chemical (ATC) classification > L ANTINEOPLASTIC AND IMMUNOMODULATING AGENTS > L01 ANTINEOPLASTIC AGENTS > L01E PROTEIN KINASE INHIBITORS > L01EK Vascular endothelial growth factor receptor (VEGFR) tyrosine kinase inhibitors > L01EK04 Fruquintinib
- USP drug classification > Antineoplastics > Molecular Target Inhibitors > Multitargeted Kinase Inhibitors > Fruquintinib
- Therapeutic category of drugs in Japan > 4  Agents affecting cellular function > 42  Antineoplastics > 429  Miscellaneous > 4291  Other Antitumors
- Drug groups > Antineoplastic > DG01918  Tyrosine kinase inhibitor > DG01917  Receptor tyrosine kinase inhibitor
- Drug groups > Metabolizing enzyme substrate > DG02918  CYP2C8 substrate
- Drug groups > Metabolizing enzyme substrate > DG01642  CYP2C9 substrate
- Drug groups > Metabolizing enzyme substrate > DG01639  CYP2C19 substrate
- Drug groups > Metabolizing enzyme substrate > DG01633  CYP3A/CYP3A4 substrate
- Target-based classification of drugs > Protein kinases > Receptor tyrosine kinases (RTK) > VEGFR family > VEGFR1 (FLT1)
- Target-based classification of drugs > Protein kinases > Receptor tyrosine kinases (RTK) > VEGFR family > VEGFR2 (KDR)
- Target-based classification of drugs > Protein kinases > Receptor tyrosine kinases (RTK) > VEGFR family > VEGFR3 (FLT4)
- New drug approvals in the USA [br08319.html] > New molecular entities and new therapeutic biological products
- New drug approvals in Europe [br08329.html] > European public assessment reports (EPAR) authorised medicine
- New drug approvals in Japan [br08318.html] > Drugs with new active ingredients
- New drug approvals in the USA, Europe and Japan [br08328.html] > Approval dates by FDA, EMA and PMDA
- Drug metabolizing enzymes and transporters [br08309.html] > Drug metabolizing enzymes
- Pharmacogenomic biomarkers [br08341.html] > Somatic variations in targeted cancer therapies

Comment:
- Therapeutic category: 4291
- ATC code: L01EK04
- Product: D11977<JP/US>

Cross-references:
- CAS: 1194506-26-7
- PubChem: 497620390
